GPR142 mediates tryptophan-stimulated insulin release and glucose homeostasis regulation.
Organism: Homo sapiens
Type: Gene Ontology causal activity model
Gene products: GNAQ, GPR142

Activities:
1. G protein-coupled receptor activity, enabled by GPR142 [direct assay: PMID 27104960]
   input: GNAQ [GO_REF:0000024]
   occurs in: plasma membrane [GO_REF:0000033]
   part of: glucose homeostasis [GO_REF:0000024]
   small-molecule activator (+): L-tryptophan
   directly positively regulates (+) step 2 (GNAQ G protein activity) [direct assay: PMID 27104960]
2. G protein activity, enabled by GNAQ [direct assay: PMID 11024015]
   occurs in: cytoplasmic side of plasma membrane [PMID 19001095]
   part of: phospholipase C-activating G protein-coupled receptor signaling pathway (part of glucose homeostasis) [PMID 27104960]